Pathway figure: Innate immune evasion by hepatitis C virus and West Nile virus
Paper: Innate immune evasion by hepatitis C virus and West Nile virus. Brian C Keller, et al. Cytokine Growth Factor Rev. ;18(5-6):535-544. PMC2757293, F2
Candidate Homo sapiens genes, from OCR of the figure and alias matching: TYK2, JAK1, STAT1, TRAF3, IRF3

Caption: Virus infection and replication produces replication products, such as dsRNA, that are recognized and bound by RIG-I. This drives a conformation change in RIG-I that promotes its interaction with IPS-1 anchored on the mitochondria outer membrane and results in recruitment and activation of signaling factors that activate IRF-3 and NF-κB. Transcription factor translocation to the nucleus results in induction of α/β IFN expression and secretion from the infected cell. α/β IFN binding to the IFN receptor triggers activation of receptor bound protein kinases and downstream Jak-Stat pathway signaling of ISG expression. The HCV NS3/4A protease cleaves IPS-1 off of the mitochondria outer membrane to ablate α/β IFN expression, while WNV disrupts Jak-Stat signaling processes of the α/β IFN receptor to attenuate IFN actions. P and Ubq respectively denote protein modification by phosphorylation and ubiquitination events triggered during innate immune signaling.
